Organism: Saccharomyces cerevisiae S288C
Source: CYC2008 curated catalogue

Subunits:
CKA1
CKA2
CKB1
CKB2
RRP7
UTP22

Method: Affinity Capture-MS
References: PMID 14759368

Complex: UTP C complex